# C1b-C1c:*-O1a:C8y+C8y-C8y+C8y
KEGG reaction class RC02646 (atom-type changes at the reaction centre, the different atoms and the matched atoms)

## Substrate-product pairs
* Bis(4-hydroxyphenyl)methane / Bis(4-hydroxyphenyl)methanol

## Reactions
* Bis(4-hydroxyphenyl)methane <=> Bis(4-hydroxyphenyl)methanol (R09102)
